ALDOB (Homo sapiens): relations recorded in Comparative Toxicogenomics Database

ALDOB is affected by 1-methylphenanthrene [PMID 17690111]; 17beta-estradiol [PMID 20106945]; 2,3,7,8-tetrachlorodibenzodioxine [PMID 19770486, 20106945, 21215274, 21296121, 21724226, 26159488 and 1 more]; 2-palmitoylglycerol [PMID 37199045]; Lactic Acid [PMID 30851411]; O-methyleugenol [PMID 32234424]; Resveratrol [PMID 23557933]; Rosiglitazone [PMID 21515302, 25572481]; aflatoxin B1 [PMID 20106945, 27153756]; alcohol [PMID 24025710]; aristolochic acid A [PMID 33212167]; belinostat [PMID 27188386]; benzo[a]pyrene [PMID 17690111, 19770486, 20106945, 27901495, 32234424]; benzo[a]pyrene diol epoxide I [PMID 19150397]; benzo[b]fluoranthene [PMID 17690111]; bosentan [PMID 29761207]; clozapine [PMID 34122009, 36482696]; copper(II) sulfate [PMID 19549813]; cyclosporin A [PMID 20106945, 27989131]; deoxynivalenol [PMID 28865950, 28935499]; dibenz[a,h]anthracene [PMID 17690111]; dibenzo[a,l]pyrene [PMID 17690111]; endosulfan [PMID 26159488]; fluoranthene [PMID 17690111]; genistein [PMID 16705744].
ALDOB is affected by iron(III) citrate [PMID 24025710]; niclosamide [PMID 22576131]; obeticholic acid [PMID 27939613]; paracetamol [PMID 26690555, 29067470]; perfluorononanoic acid [PMID 32588087]; perfluorooctane-1-sulfonic acid [PMID 32588087]; rotenone [PMID 29955902]; silicon dioxide [PMID 25895662]; sodium arsenite [PMID 23052196, 23648393, 29301061, 29361514, 37682722]; tebuconazole [PMID 30458266]; troglitazone [PMID 25572481]; valproic acid [PMID 29154799]; zearalenone [PMID 28865950, 28935499]; zinc sulfate [PMID 12756304].